# Cav2.3
Class: voltage-gated ion channel
Family: Voltage-gated calcium channels  (CaV)
Genes: human CACNA1E; mouse Cacna1e; rat Cacna1e

Ligands:
Approved drug: mibefradil (gating inhibitor, pore blocker; pIC50 6.4; rat; PMID 10665814)
ω-PnTx3-3 (channel blocker, antagonist; pIC50 7.9; rat; PMID 10884557)
ω-phonetoxin-IIA (channel blocker, antagonist; pKd 7.2; rat; PMID 11827974)
Cd2+ (channel blocker, antagonist; pIC50 6.1; human; PMID 8071363)
DW13.3 (channel blocker, antagonist; pIC50 7.0; rat; PMID 9687583)
Ni2+ (channel blocker, antagonist; pIC50 4.6; human; PMID 8071363)
Pb2+ (channel blocker, antagonist; pIC50 7.0; human; PMID 12435810)
PnTx-3-6 (channel blocker, antagonist; pIC50 6.9; rat; PMID 15933156)
Ni2+ (gating inhibitor, antagonist; pIC50 3.6-4.7; rat; PMID 8661496, 8388125)
SNX482 (gating inhibitor, antagonist, selective; pIC50 7.5-8.0; human; PMID 9799496)
SNX482 (gating inhibitor, antagonist; pIC50 7.1-8.2; rat; PMID 10627594, 11423396)